# RXRalpha-LXRalpha nuclear hormone receptor complex
Organism: Homo sapiens
Complex Portal accession: CPX-632
Also called: NR2B1-NR1H3 complex
Assembly: Heterodimer

Member of the nuclear receptor (NR) family of ligand-regulated transcription factor complexes controlling the expression of numerous genes with a role in cellular differentiation, proliferation and apoptosis. Key modulator of macrophage cholesterol homeostasis and immune responses. Liver X receptors (LXR) function as lipid-activated transcription factors that mediate cholesterol, glucose and lipid metabolism and reverse cholesterol transport. The 9-cis retinoic acid receptor (retinoid X receptor, RXR) is an important member of the nuclear receptor family because it forms heterodimers with many other receptors, including the all-trans retinoic acid receptor (RAR). The effects of ligands on LXR, RXR, and other NRs are mediated through the ligand-binding domain (LBD). RXRA-LXRA is a permissive receptor that can be activated by the ligands of either partner. Upon ligand binding, the LBD undergoes a conformational change that results in the release of corepressors, the recruitment of coactivators, and the activation of transcription.

Properties: All RXR heterodimers cooperatively bind response elements composed of two hexameric half-sites arranged in a direct repeat configuration with characteristic inter-half-site spacings of 1-5 base-pairs (known as DR1-DR5, respectively), giving the complex specificity for a 12-mer motif. DR motifs are asymmetric and can be read in one direction only. RXR-LXR complexes preferentially bind DR4. RXR and partner NR first dimerize, then bind to the DNA which involves polar functional groups in the minor grooves of DNA, as well as a well-ordered hydration spine associating with the DNA structure. A minor groove compression at the protein-protein junction is also electrostatically favorable. RXR-LXR complexes preferentially bind DR4. RXR and partner NR first dimerize, then bind to the DNA which involves polar functional groups in the minor grooves of DNA, as well as a well-ordered hydration spine associating with the DNA structure. A minor groove compression at the protein-protein junction is also electrostatically favorable. The LBDs share a common, mainly alpha-helical, fold that embeds a hydrophopic ligand-binding pocket. Ligands can affect the conformation of the ligand-dependent activation function 2 (AF-2) residing in the C-terminal alpha helix. An agonist allows this alpha helix to cover the ligand-binding pocket, thereby providing one of the sides in the coactivator-binding pocket. Conversely, an antagonist induces a conformation change blocking the coactivator-binding site and/or leading to recruitment of corepressors.

Gene Ontology: retinoic acid binding (GO:0001972); oxysterol binding (GO:0008142); DNA-binding transcription factor activity, RNA polymerase II-specific (GO:0000981); mRNA transcription from RNA polymerase II promoter (GO:0042789); RNA polymerase II transcription factor complex (GO:0090575); positive regulation of transcription from RNA polymerase II promoter (GO:0045944); retinoic acid-responsive element binding (GO:0044323); hormone-mediated signaling pathway (GO:0009755)

Components:
1. RXRA (Retinoic acid receptor RXR-alpha, UniProt P19793), 1 copy
2. NR1H3 (Oxysterols receptor LXR-alpha, UniProt Q13133), 1 copy

Ligands: 9-cis-retinoic acid (CHEBI:50648); oxysterol (CHEBI:53030)
PDB structures: 3fal, 2acl, 3fc6
ChEMBL targets: CHEMBL3430879
Evidence: biological system reconstruction evidence by experimental evidence from mixed species used in manual assertion (ECO:0005543)
References: PMID 25271621, PMID 7744246, PMID 19167885, PMID 18800767, PMID 16107141